# CMP-N-acetylneuraminate + GT1c <=> CMP + GQ1c
KEGG reaction R05954

Equation:
CMP-N-acetylneuraminate + GT1c <=> CMP + GQ1c

Pathways:
Glycosphingolipid biosynthesis - ganglio series (map00604)
Metabolic pathways (map01100)

Enzymes:
(EC 2.4.3.-)

Cross-references:
RHEA: 47591
